EC 3.4.22.25: glycyl endopeptidase (BRENDA)

Protein:
- Carica papaya [Ritonja 1989, Buttle 1990a, Buttle 1990b, Buttle 1994, Sumner 1993, Dekeyser 1995, Buttle 1989, O'Hara 1995, Thomas 1995, Topham 1990, Thomas 1994, Goodenough 1987, Taylor 1995, Visal 1998, Azarkan 2003, Huet 2006, Buttle 2004, Karnjanapratum 2014]
- from commercial chymopapain; Carica papaya [Polgar 1981]
- P05994; Carica papaya [Chaiwut 2007]
- P05994 (var. Zhonghuang); Carica papaya [Liu 2018]

Reaction and mechanism:
- preferential cleavage: Gly-/-, in proteins and small molecule substrates (specific for Gly at posotion P1 due to an exchange conserved residues Gly23 to Glu and Gly65 to Arg, 2 free thiol functions of cysteinyl residues are essential for the catalytic competence of the enzyme); Carica papaya [Azarkan 2003]

Natural substrates and products:
- the enzyme is useful for the plant defense system; Carica papaya [Buttle 2004]
- the recombinant proregion of the enzyme can inhibit the cysteine protease of larvae of the Colorado beetle, Leptinotarsa decemlineata, analoguesly to specific inhibitor oryzacystatin I, inhibitory effect is affected by temperature; Carica papaya [Visal 1998]
- protein + H2O -> peptides; Carica papaya [Visal 1998, Azarkan 2003]

Substrates and products:
- absolute specificity for substrates with glycine at the P1 position (structural origin of the unusual specificity); Carica papaya [Thomas 1995]
- glycyl endopeptidase fails to hydrolyse DL-benzyl-Arg-p-nitroanilide; Carica papaya [Chaiwut 2007]
- not: cystatin A; Carica papaya [Buttle 1990b]
- substrate specificity with preference for glycyl residues, structure-function relationship, overview, hydrolyzes glycine esters but not Bz-Arg-4-nitroanilide; Carica papaya [Buttle 2004]
- synthetic substrates of other papaya proteinases; Carica papaya [Buttle 1989]
- aggrecan + H2O -> ?; Carica papaya [Dekeyser 1995]
- azocasein + H2O -> trichloroacetic acid-soluble peptides from azocasein (10% of the activity of papain); Carica papaya [Buttle 1989]
- benzyloxycarbonyl-Gly-Leu-NH + H2O -> L-leucine amide + N-benzyloxycarbonyl-glycine; Carica papaya [Chaiwut 2007]
- benzyloxycarbonyl-Gly-Phe-NH + H2O -> L-phenylalanine amide + N-benzyloxycarbonyl-glycine; Carica papaya [Chaiwut 2007]
- benzyloxycarbonyl-Gly-Tyr-NH + H2O -> L-tyrosine amide + N-benzyloxycarbonyl-glycine; Carica papaya [Chaiwut 2007]
- benzyloxycarbonyl-Gly-Tyr-Oet + H2O -> L-tyrosine ethyl ester + N-benzyloxycarbonyl-glycine; Carica papaya [Chaiwut 2007]
- casein + H2O -> ?; Carica papaya [Karnjanapratum 2014]
- casein + H2O -> trichloroacetic acid-soluble peptides derived from casein (10% of the activity of papain); Carica papaya [Buttle 1989]
- Chicken cystatin + H2O -> ?; Carica papaya [Buttle 1990b, Buttle 2004]
- Gly-4-nitroanilide + H2O -> glycine + 4-nitroaniline; Carica papaya [Buttle 2004]
- Hemoglobin + H2O -> Trichloroacetic acid-soluble peptides from haemoglobin; Carica papaya [Buttle 1989]
- hide powder azure + H2O -> ?; Carica papaya [Buttle 1989, Goodenough 1987]
- Human cystatin C + H2O -> ?; Carica papaya [Buttle 1990b, Buttle 2004]
- N-Acetyl-L-Phe-Gly 4-nitroanilide + H2O -> (not stated); Carica papaya [Thomas 1994]
- N-Benzyloxycarbonyl-Gly 4-nitrophenyl ester + H2O -> ?; Carica papaya [Polgar 1981]
- tert-Butyloxycarbonyl-Ala-Ala-Ala 4-methylcoumarin 7-amide + H2O -> ?; Carica papaya [Buttle 1990a]
- tert-Butyloxycarbonyl-Ala-Ala-Gly 4-methylcoumarin 7-amide + H2O -> ?; Carica papaya [Buttle 1990a, Buttle 1994]
- tert-Butyloxycarbonyl-Ala-Ala-Gly 4-nitroanilide + H2O -> ?; Carica papaya [Buttle 1990a, Buttle 1994, O'Hara 1995]
- tert-butyloxycarbonyl-Ala-Ala-Gly-p-nitroanilide + H2O -> tert-butyloxycarbonyl-Ala-Ala-Gly + p-nitroaniline; Carica papaya [Chaiwut 2007]
- Trypsin + H2O -> Hydrolyzed trypsin (16 cleavage points of which 13 are glycyl bonds); Carica papaya [Buttle 1990a]

Activators (+):
- the enzyme depends on a thiolate ion for activity; Carica papaya [Buttle 2004]

Inhibitors (-):
- cystatin family of cysteine proteinase inhibitors; Carica papaya [O'Hara 1995]
- human cystatin A; human cystatin C; not: chicken cystatin; Carica papaya [Buttle 1990b]
- no inhibition by most cystatins; Carica papaya [Buttle 2004]
- not inhibited by cystatin; Carica papaya [Chaiwut 2007]
- not: chicken cystatin; Carica papaya [Buttle 1989]
- not: chicken cystatin (structural origin of the lack of inhibition); Carica papaya [Thomas 1995]
- Alpha-macroglobulin; Carica papaya [Buttle 2004]
- E64 (inactivation); Carica papaya [Buttle 2004]
- iodoacetamide (low rate of inactivation); Carica papaya [Buttle 1994]
- iodoacetamide (slow inactivation); Carica papaya [Buttle 2004]
- iodoacetate (low rate of inactivation); Carica papaya [Buttle 1994]
- iodoacetate (slow inactivation); Carica papaya [Buttle 2004]
- L-3-carboxy-2,3-epoxypropionylleucylamido(4-guanidino)butane; Carica papaya [Buttle 1990b, Buttle 1994, Buttle 1989]
- papaya cystatin; Carica papaya [Buttle 2004]
- Peptide aldehydes (despite the presence of bulky sidechains in P1); Carica papaya [Buttle 1990b]
- Peptidyl diazomethanes; Carica papaya [Buttle 1994]
- Peptidyl diazomethanes (containing glycine in P1 and a hydrophobic side-chain in P2); Carica papaya [Buttle 1990b]
- Peptidyl diazomethanes (dependent on the substrate); Carica papaya [Buttle 2004]
- Pro-peptide (the enzyme is inhibited by its own pro region after cleavage, also pro-peptide of other C1 peptidase family enzymes can be inhibitory); Carica papaya [Buttle 2004]

Ki:
- 0.0000034 mM for papapya cystatin; Carica papaya [Buttle 2004]
- 0.00086 mM for Pro-peptide; Carica papaya [Buttle 2004]

KM:
- 0.08 mM for tert-butyloxycarbonyl-Ala-Ala-Ala 4-methylcoumarin 7-amide; Carica papaya [Buttle 1990a]
- 0.16 mM for tert-butyloxycarbonyl-Ala-Ala-Gly 4-methylcoumarin 7-amide; Carica papaya [Buttle 1990a]
- 5.2 mM for tert-butyloxycarbonyl-Ala-Ala-Gly 4-nitroanilide; Carica papaya [Buttle 1990a]

kcat:
- 0.08 s-1 for tert-butyloxycarbonyl-Ala-Ala-Ala 4-methylcoumarin 7-amide; Carica papaya [Buttle 1990a]
- 22 s-1 for tert-butyloxycarbonyl-Ala-Ala-Gly 4-nitroanilide; Carica papaya [Buttle 1990a]
- 5 s-1 for tert-butyloxycarbonyl-Ala-Ala-Gly 4-methylcoumarin 7-amide; Carica papaya [Buttle 1990a]

Function:
- evolution (all four major papain-like cysteine proteases (PLCPs) purified from papaya latex, including papain, chymopapain, glycyl endopeptidase and caricain, are grouped into the lineage-specific expansion branch in the subfamily III of papain-like cysteine proteases (PLCPs). Tandem duplications play the dominant role in affecting copy number of PLCPs in plants. Significant variations in size of the PLCP subfamilies among species may reflect genetic adaptation of plant species to different environments. The lineage-specific expansion of papaya PLCPs of subfamily III might have been promoted by the continuous reciprocal selective effects of herbivore attack and plant defense. Phylogenetic analysis, conserved domain identification, gene duplication analysis, and chromosomal distribution of PLCPs, overview); Carica papaya [Liu 2018]
- metabolism (papain-like cysteine proteases (PLCPs), a large group of cysteine proteases structurally related to papain, play important roles in plant development, senescence, and defense responses); Carica papaya [Liu 2018]

Localisation:
- extracellular; Carica papaya [Azarkan 2003, Liu 2018]
- extracellular (latex); Carica papaya [Huet 2006, Buttle 2004]

Source tissue:
- gene expression patterns of the papaya PLCP genes in different tissues are assessed by transcriptome sequencing and quantitative RT-PCR. Most of the papaya PLCP genes of subfamily III are expressed at high levels in leaf and green fruit tissues; Carica papaya [Liu 2018]
- fruit (green fruit skin has the highest enzyme content, ripening decreases the enzyme level); Carica papaya [Liu 2018]
- fruit (unripe); Carica papaya [Goodenough 1987]
- latex; Carica papaya [Ritonja 1989, Buttle 1990a, Buttle 1994, Buttle 1989, Azarkan 2003, Huet 2006, Buttle 2004, Chaiwut 2007]
- latex (Papaya latex is usually harvested from fruit skin of green papaya fruits by mechanical wounding); Carica papaya [Liu 2018]
- leaf; Carica papaya [Liu 2018]

Post-translational modification:
- enzyme is synthesized as inactive proenzyme, and rapidly converted to the active from within 2 min after wounding of the plant; Carica papaya [Azarkan 2003]
- no glycoprotein (mature enzyme); Carica papaya [Buttle 2004]
- no glycoprotein (no site of potential glycosylation detected); Carica papaya [Ritonja 1989]
- proteolytic modification (the enzyme is synthesized as preproenzyme); Carica papaya [Buttle 2004]

Variants:
- G27E (site-directed mutagenesis, high reduced activity with substrate having an Arg at P1 position); Carica papaya [Buttle 2004]
- G73R (site-directed mutagenesis, high reduced activity with substrate having an Arg at P1 position, decreased affinity for cystatin C); Carica papaya [Buttle 2004]

Subunits:
- three-dimensional structure comparison to other latex peptidase; Carica papaya [Buttle 2004]
- monomer (1 * 23313); Carica papaya [Buttle 2004]

Molecular weight:
- 23000 Da (SDS-PAGE); Carica papaya [Karnjanapratum 2014]
- 23310 Da (Carica papaya, calculation from amino acid sequence); Carica papaya [Ritonja 1989, Buttle 1994]
- 23313 Da (1 * 23313); Carica papaya [Buttle 2004]
- 24000 Da (Carica papaya, sedimentation analysis, meniscus depletion method); Carica papaya [Goodenough 1987]
- three-dimensional structure; Carica papaya [Topham 1990]

pH optimum:
- pI: 10.6-10.7; Carica papaya [Goodenough 1987]
- 7 (about); Carica papaya [Buttle 2004]
- 7 (azocasein); Carica papaya [Buttle 1989]
- 7-7.5 (tert-butyloxycarbonyl-Ala-Ala-Gly 4-nitroanilide); Carica papaya [Buttle 1994]
- 7.5 (assay at); Carica papaya [Karnjanapratum 2014]
- 8 (assay at); Carica papaya [Visal 1998]

pH range:
- 3-9.5 (3.0: 15% of maximal activity, 9.5: about 75% of maximal activity, tert-butyloxycarbonyl-Ala-Ala-Gly 4-nitroanilide); Carica papaya [Buttle 1994]

Temperature optimum:
- 40 °C (assay at); Carica papaya [Karnjanapratum 2014]

pH stability:
- the enzyme undergoes a conformational transition at low pH and 37°C, that instantaneously and irreversibly converts the native form into molten globules, which are unstable and rapidly degraded by pepsin; Carica papaya [Huet 2006]

Thermal stability:
- factors effecting thermostability; Carica papaya [Sumner 1993]
- 37 °C (recombinant proregion, 60 min, stable); Carica papaya [Visal 1998]

Crystal structure:
- crystal structure; Carica papaya [O'Hara 1995]

Cloning:
- expression of the pro-region of papaya proteinase IV in Escherichia coli; Carica papaya [Taylor 1995]
- expression of the proregion of the enzyme in Escherichia coli; Carica papaya [Visal 1998]
- gene CpXCP7, genotyping using the peptidase_C1 domain, phylogenetic analysis and tree, quantitative real-time PCR enzyme expression analysis; Carica papaya [Liu 2018]

Purification:
- ammonium sulfate precipitation; Carica papaya [Chaiwut 2007]
- different methods, overview; Carica papaya [Buttle 2004]
- glycyl endopeptidase from papaya latex is partitioned using aqueous two-phase (10% PEG 6000- 10% (NH4)2SO4) in combination with NH4(SO4)2 precipitation.The partially purified glycyl endopeptidase shows the potential in production of antioxidative gelatin hydrolysates. The enzyme fraction contain lower odorous compounds in papaya latex. The gelatin hydrolysate produced using the selected fraction have negligible odorous compounds; Carica papaya [Karnjanapratum 2014]
- native enzyme from latex; Carica papaya [Liu 2018]
- native enzyme from latex by ion exchange and adsorption chromatography, and gel filtration; Carica papaya [Huet 2006]
- several ligands possible for affinity chromatography are presented, fractionation on hydrophobic and cation-exchange supports, overview; Carica papaya [Azarkan 2003]

Application:
- biotechnology (plant protease proregions have a potential as regulators of cysteine proteinases in biotechnological systems and to target proteases of pests); Carica papaya [Visal 1998]
- nutrition (the enzyme needs to be protected from acid denaturation and proteolysis in the gut after oral administration to be effective as cysteine protease); Carica papaya [Huet 2006]

Names used:
- the enzyme belongs to the C1A peptidase family; Carica papaya [Buttle 2004]
- Chymopapain M; Carica papaya [Buttle 2004]
- CpXCP7; Carica papaya [Liu 2018]
- glycine endopeptidase; Carica papaya [Huet 2006]
- Glycyl endopeptidase; Carica papaya [Visal 1998, Azarkan 2003, Buttle 2004, Karnjanapratum 2014]
- Papaya peptidase B; Carica papaya [Buttle 2004]
- Papaya proteinase 4 (UniProt); Carica papaya [Liu 2018]
- Papaya proteinase IV; Carica papaya [Visal 1998, Buttle 2004]
- PPIV; Carica papaya [Visal 1998]

References:
[Polgar 1981] Polgar, L. Isolation of highly active papaya peptidases A and B from commercial chymopapain (1981), Biochim. Biophys. Acta, 658, 262-269.
[Ritonja 1989] Ritonja, A.; Buttle, D.J.; Rawlings, N.D.; Turk, V.; Barrett, A.J. Papaya proteinase IV amino acid sequence (1989), FEBS Lett., 258, 109-112.
[Buttle 1990a] Buttle, D.J.; Ritonja, A.; Pearl, L.H.; Turk, V.; Barrett, A.J. Selective cleavage of glycyl bonds by papaya proteinase IV (1990), FEBS Lett., 260, 195-197.
[Buttle 1990b] Buttle, D.J.; Ritonja, A.; Dando, P.M.; Abrahamson, M.; Shaw, E.N.; Wikstrom, P.; Turk, V.; Barrett, A.J. Interactions of papaya proteinase IV with inhibitors (1990), FEBS Lett., 262, 58-60.
[Buttle 1994] Buttle, D.J. Glycyl endopeptidase (1994), Methods Enzymol., 244, 539-555.
[Sumner 1993] Sumner, I.G.; Harris, G.W.; Taylor, M.A.J.; Pickersgill, R.W.; Owen, A.J.; Goodenough, P.W. Factors effecting the thermostability of cysteine proteinases from Carica papaya (1993), Eur. J. Biochem., 214, 129-134.
[Dekeyser 1995] Dekeyser, P.M.; Buttle, D.J.; Devreese, B.; van Beeumen, J.; Demeester, J.; Lauwers, A. Kinetic constants for the hydrolysis of aggrecan by the papaya proteinases and their relevance for chemonucleolysis (1995), Arch. Biochem. Biophys., 320, 375-379.
[Buttle 1989] Buttle, D.J.; Kembhavi, A.A.; Sharp, S.L.; Shute, R.E.; Rich, D.H.; Barrett, A.J. Affinity purification of the novel cysteine proteinase papaya proteinase IV, and papain from papaya latex (1989), Biochem. J., 261, 469-476.
[O'Hara 1995] O'Hara, B.P.; Hemmings, A.M.; Buttle, D.J.; Pearl, L.H. Crystal structure of glycyl endopeptidase from Carica papaya: a cysteine endopeptidase of unusual substrate specificity (1995), Biochemistry, 34, 13190-13195.
[Thomas 1995] Thomas, M.P.; Verma, C.; Boyd, S.M.; Brocklehurst, K. The structural origins of the unusual specificities observed in the isolation of chymopapain M and actinidin by covalent chromatography and the lack of inhibition of chymopapain M by cystatin (1995), Biochem. J., 306, 39-46.
[Topham 1990] Topham, C.M.; Overington, J.; Thomas, M.; Kowlessur, D.; Thomas, E.W.; Brocklehurst, K. Three-dimensional structure and thiol reactivity characteristics of chymopapain M (papaya proteinase IV) (1990), Biochem. Soc. Trans., 18, 934-935.
[Thomas 1994] Thomas, M.P.; Topham, C.M.; Kowlessur, D.; Mellor, G.W.; Thomas, E.W.; Whitford, D.; Brocklehurst, K. Structure of chymopapain M the late-eluted chymopapain deduced by comparative modelling techniques and active-centre characteristics determined by pH-dependent kinetics of catalysis and reactions with time-dependent inhibitors: the Cys-25/His-159 ion-pair is insufficient for catalytic competence in both chymopapain M and papain (1994), Biochem. J., 300, 805-820.
[Goodenough 1987] Goodenough, P.E.; Owen, J. Chromatographic and electrophoretic analyses of papaya proteinases (1987), Phytochemistry, 26, 75-79.
[Taylor 1995] Taylor, M.A.J.; Briggs, G.S.; Baker, K.C.; Cummings, N.J.; Pratt, K.A.; Freeman, R.B.; Goodenough, P.W. Expression of the pro-regions of papain and papaya proteinase IV in Escherichia coli and their inhibition of mature cysteine proteinases (1995), Biochem. Soc. Trans., 23, 80S.
[Visal 1998] Visal, S.; Taylor, M.A.; Michaud, D. The proregion of papaya proteinase IV inhibits Colorado potato beetle digestive cysteine proteinases (1998), FEBS Lett., 434, 401-405.
[Azarkan 2003] Azarkan, M.; El Moussaoui, A.; van Wuytswinkel, D.; Dehon, G.; Looze, Y. Fractionation and purification of the enzymes stored in the latex of Carica papaya (2003), J. Chromatogr. B, 790, 229-238.
[Huet 2006] Huet, J.; Looze, Y.; Bartik, K.; Raussens, V.; Wintjens, R.; Boussard, P. Structural characterization of the papaya cysteine proteinases at low pH (2006), Biochem. Biophys. Res. Commun., 341, 620-626.
[Buttle 2004] Buttle, D.J. Glycyl endopeptidase (2004), Handbook of Proteolytic Enzymes (Barrett, A.J., Rawlings, N.D., Woessner, J.F., eds), 2, 1132-1134.
[Chaiwut 2007] Chaiwut, P.; Kanasawud, P.; Halling, P.J. Solid-to-solid peptide synthesis by glycyl endopeptidase (2007), Enzyme Microb. Technol., 40, 954-960.
[Karnjanapratum 2014] Karnjanapratum, S.; Benjakul, S. Glycyl endopeptidase from papaya latex: partial purification and use for production of fish gelatin hydrolysate (2014), Food Chem., 165, 403-411.
[Liu 2018] Liu, J.; Sharma, A.; Niewiara, M.; Singh, R.; Ming, R.; Yu, Q. Papain-like cysteine proteases in Carica papaya lineage-specific gene duplication and expansion (2018), BMC Genomics, 19, 26 .